Relations of Homo sapiens LINC01363 in Comparative Toxicogenomics Database, through Pathway Commons

LINC01363 is affected by bisphenol A [PMID 33670352].